PTH: pathway-derived functional interactions
Reactome functional interaction network. Organism: Homo sapiens.

PTH is acted on by [catalysis, same complex, shared input] GNAS, GNB1, GNG2.
PTH is acted on by [catalysis, shared input] ADORA2B.
PTH is acted on by [expression control] CREB1, SP1.
PTH is functionally linked, without direction, to [same complex, shared input] PTH1R, PTH2R.